Coenzyme F420 biosynthesis in Mycobacterium bovis (strain BCG / Pasteur 1173P2)

Class: Cofactor biosynthesis

Member: Phosphoenolpyruvate transferase, gene fbiA (BCG_3290), UniProt A1KNR3, EC 2.7.8.28
  enolpyruvoyl-2-diphospho-5'-guanosine + 7,8-didemethyl-8-hydroxy-5-deazariboflavin = dehydro coenzyme F420-0 + GMP + H(+) [RHEA:27510]
  Cofactors: Mg(2+)
  Function: Catalyzes the transfer of the phosphoenolpyruvate moiety from enoylpyruvoyl-2-diphospho-5'-guanosine (EPPG) to 7,8-didemethyl-8-hydroxy-5-deazariboflavin (FO) with the formation of dehydro coenzyme F420-0 and GMP.
  Evidence for the pathway: by sequence model
Member: Bifunctional F420 biosynthesis protein FbiB, gene fbiB (BCG_3291), UniProt A1KNR4, EC 6.3.2.31, 6.3.2.34, 1.3.8.17
  oxidized coenzyme F420-0 + GTP + L-glutamate = oxidized coenzyme F420-1 + GDP + phosphate + H(+) [RHEA:30555]
  oxidized coenzyme F420-1 + GTP + L-glutamate = oxidized coenzyme F420-2 + GDP + phosphate + H(+) [RHEA:30523]
  oxidized coenzyme F420-(gamma-L-Glu)(n) + GTP + L-glutamate = oxidized coenzyme F420-(gamma-L-Glu)(n+1) + GDP + phosphate + H(+) [RHEA:51236]
  oxidized coenzyme F420-0 + FMN + H(+) = dehydro coenzyme F420-0 + FMNH2 [RHEA:60360]
  Cofactors: Mg(2+), Mn(2+), K(+)
  Function: Bifunctional enzyme that catalyzes the GTP-dependent successive addition of multiple gamma-linked L-glutamates to the L-lactyl phosphodiester of 7,8-didemethyl-8-hydroxy-5-deazariboflavin (F420-0) to form polyglutamated F420 derivatives, and the FMNH2-dependent reduction of dehydro-F420-0 to form F420-0.
  Evidence for the pathway: by sequence model
Member: Phosphoenolpyruvate guanylyltransferase, gene fbiD (BCG_3004), UniProt A1KMX7, EC 2.7.7.105
  phosphoenolpyruvate + GTP + H(+) = enolpyruvoyl-2-diphospho-5'-guanosine + diphosphate [RHEA:30519]
  Evidence for the pathway: by sequence model
